Urea cycle and metabolism of amino groups
Bos taurus pathway, WikiPathways WP3245
This pathway was inferred from Homo sapiens pathway WP497 with a 56.0% conversion rate.
Classified as: urea cycle pathway

The urea cycle (also known as the ornithine cycle) is a cycle of biochemical reactions that produces urea ((NH₂)₂CO) from ammonia (NH₃). This cycle occurs in ureotelic organisms. The urea cycle converts highly toxic ammonia to urea for excretion. This cycle was the first metabolic cycle to be discovered (Hans Krebs and Kurt Henseleit, 1932), five years before the discovery of the TCA cycle. The urea cycle takes place primarily in the liver and, to a lesser extent, in the kidneys. 
Amino acid catabolism results in waste ammonia. All animals need a way to excrete this product. Most aquatic organisms, or ammonotelic organisms, excrete ammonia without converting it. Ammonia is toxic, but upon excretion from aquatic species, it is diluted by the water outside the organism. Organisms that cannot easily and safely remove nitrogen as ammonia convert it to a less toxic substance such as urea or uric acid. The urea cycle mainly occurs in the liver. The urea produced by the liver is then released into the bloodstream where it travels to the kidneys and is ultimately excreted in urine.

Interactions:
- [Alanine and aspartate metabolism] -> L-Aspartate (dashed line)
- L-Citrulline -> N-(L-Arginino)succinate (also taking part, side not shown in the drawing: L-Aspartate; catalysed by ASS1)
- N-(L-Arginino)succinate -> Fumarate + Arginine (catalysed by ASL)
- Fumarate -> [Citrate cycle (TCA cycle)] (dashed line)
- [Nitrogen metabolism] -> Carbamoyl (dashed line)
- Carbamoyl -> [Pyrimidine metabolism] (dashed line)
- Carbamoyl -> L-Ornithine + L-Citrulline (catalysed by OTC)
- L-Ornithine is linked to Urea (also taking part, side not shown in the drawing: Arginine; catalysed by (ARG1, ARG2))
- Urea is linked to Urea-1-carboxylate (catalysed by 6.3.4.6)
- Urea is linked to CO₂ (catalysed by 3.5.1.5)
- Urea-1-carboxylate is linked to CO₂ (catalysed by 3.5.1.54)
- N2-Acetyl-L-ornithine <-> L-Ornithine (catalysed by 2.3.1.35)
- N2-Acetyl-L-ornithine -> L-Ornithine
- N2-Acetyl-L-ornithine -> L-Ornithine (catalysed by ACY1)
- N2-Acetyl-L-ornithine <-> N-Acetyl-L-glutamate (catalysed by 2.6.1.69)
- N2-Acetyl-L-ornithine <-> N-Acetyl-L-glutamate (catalysed by 2.6.1.11)
- N-Acetyl-L-glutamate is linked to N-Acetyl-L-glutamate (catalysed by 1.2.1.38)
- N-Acetyl-L-glutamate is linked to N-Acetyl-glutamate (catalysed by 2.7.2.8)
- N-Acetyl-glutamate is linked to L-Glutamate (catalysed by NAGS)
- L-Glutamate -> NH₃ (catalysed by GLUD1)
- L-Glutamate is linked to L-Glutamyl (catalysed by ALDH18A1)
- NH₃ -> Carbamoyl (catalysed by CPS1)
- L-Glutamyl is linked to L-Glutamate 5-semialdehyde (catalysed by ALDH18A1)
- L-Glutamate 5-semialdehyde is linked to L-Ornithine (catalysed by OAT)
- L-Glutamate 5-semialdehyde is linked to (S)-1-Pyrroline-5-carboxylate
- (S)-1-Pyrroline-5-carboxylate is linked to L-Proline (catalysed by (PYCR1, PYCRL (PYCR3)))
- L-Proline <-> [Proline metabolism] (dashed line)
- [Arginine metabolism] <-> Arginine
- [D-Arginine and D-Ornithine metabolism] <-> Arginine (dashed line)
- [D-Arginine and D-Ornithine metabolism] <-> L-Ornithine (dashed line)
- [D-Arginine and D-Ornithine metabolism] is linked to Putrescine (catalysed by ODC1)
- Putrescine is linked to Spermidine (catalysed by SRM)
- Spermidine is linked to Spermine (catalysed by SMS)
- [Amino acid metabolism] -> NH₃ (dashed line)
- [Purine metabolism] -> NH₃ (dashed line)
- [Glutamate metabolism] -> L-Glutamate (dashed line)
- Formaldehyde is linked to Sarcosine (catalysed by 1.5.99.1)
- Formaldehyde is linked to Formate (catalysed by 1.2.1.46)
- Sarcosine is linked to Creatine (also taking part, side not shown in the drawing: Urea; catalysed by 3.5.3.3)
- Sarcosine is linked to N-Carbamoylsarcosine (catalysed by 3.5.1.59)
- Creatine is linked to Guanidinoacetate (catalysed by GAMT)
- Creatine is linked to creatine-P (catalysed by (CKM, CKB))
- Creatine is linked to Creatinine (catalysed by 3.5.2.10)
- Guanidinoacetate is linked to Phosphoguanidinoacetate (catalysed by 2.7.3.1)
- Guanidinoacetate is linked to Arginine (catalysed by GATM)
- N-Carbamoylsarcosine is linked to N-Methylhydantoin (catalysed by 3.5.2.14)
- N-Methylhydantoin is linked to Creatinine (catalysed by 3.5.4.21)

Also drawn, without a connecting line: 3.5.1.16

Genes and proteins (20): ODC1, ALDH18A1, SMS, ACY1, NAGS, GAMT, ASL, ARG1, OTC, CKM, OAT, GLUD1, CKB, ASS1, CPS1, GATM, SRM, PYCR1, ARG2, PYCR3

Metabolites: L-Glutamate, L-Glutamate 5-semialdehyde, Phosphoguanidinoacetate, L-Aspartate, NH₃, Urea, Putrescine, L-Ornithine, Urea-1-carboxylate, N-(L-Arginino)succinate, Creatine, L-Proline, L-Glutamyl, L-Citrulline, Arginine, Guanidinoacetate, N2-Acetyl-L-ornithine, Formaldehyde, Sarcosine, Spermidine, N-Acetyl-L-glutamate, Spermine, Creatinine, Carbamoyl, N-Methylhydantoin, Formate, creatine-P, N-Acetyl-glutamate, N-Carbamoylsarcosine, CO₂, (S)-1-Pyrroline-5-carboxylate, Fumarate

Linked pathways: Amino acid metabolism; Arginine metabolism; Proline metabolism; Glutamate metabolism; D-Arginine and D-Ornithine metabolism; Alanine and aspartate metabolism; Citrate cycle (TCA cycle); Pyrimidine metabolism; Nitrogen metabolism; Purine metabolism
Notes on components:
- creatine-P: Phosphocreatine